MNXR121305: reaction in the MetaNetX namespace

Reaction: 11a-hydroxytetracycline = 11a-hydroxytetracycline-6,12-hemiketal
Mass and charge balanced.

The same reaction in each source database:
- MetaCyc RXN-17968: 11a-hydroxytetracycline <=> 11a-hydroxytetracycline-6,12-hemiketal
